Heme O biosynthesis in Paracoccus denitrificans

Class: Porphyrin-containing compound metabolism

Sub-pathway: heme O from protoheme
Step 1 of 1: Protoheme IX farnesyltransferase, gene ctaB, UniProt P08301, EC 2.5.1.141
  heme b + (2E,6E)-farnesyl diphosphate + H2O = Fe(II)-heme o + diphosphate [RHEA:28070]
  Location: Cell inner membrane; Multi-pass membrane protein
  Function: Converts heme B (protoheme IX) to heme O by substitution of the vinyl group on carbon 2 of heme B porphyrin ring with a hydroxyethyl farnesyl side group.
  Evidence for the pathway: by sequence model
